# ZBTB7B
Organism: Homo sapiens
Identifier: O15156
Protein name: Zinc finger and BTB domain-containing protein 7B

Regulation collected from pathway and interaction resources:
Signalling regulators without a cited paper, each activates ZBTB7B: IL1B, STAU1 [Wang]
Binding partners, no direction known: GRAP2 [HPRD, SPIKE; PMID 16189514]; IMP4 [HuRI, IntAct; PMID 21516116, 25416956]; P4HA3 [HINT, HuRI; PMID 33961781]

Intercellular roles and location: intracellular